Pathway figure: MHC class I complex synthesis and assembly
Paper: Lessons from viral manipulation of protein disposal pathways. Margo H. Furman, et al. J Clin Invest. 2002 Oct 1;110(7):875-879. PMC151163, F1

Caption: MHC class I complex synthesis and assembly. MHC class I heavy chains are cotranslationally inserted into the ER. Proper folding, association with the β2m light chain, and peptide loading are assisted by chaperones such as calnexin, calreticulin, tapasin, and ERp57. E1, E2, and E3 ubiquitin-conjugating enzymes tag proteins in the cytosol for destruction by the proteasome. Peptides are pumped into the ER by the TAP transporters. Properly folded, peptide-loaded MHC class I complexes progress through the secretory pathway for display on the cell surface. TAP, transporter associated with antigen processing.
